Type: antibody

Targets:
- PACAP-27 (binding; pKd 10.2; human; Ligand-binding antibody; PMID 30643015)
- PACAP-38 (binding; pKd 10.7; human; Ligand-binding antibody; PMID 30643015)

Ligand: bocunebart